Automatic matches of the figure's words to Homo sapiens gene names (unchecked): SMAD2, SMAD4, AGT, SELE, ICAM1, VCAM1, THBD, MMP2, TF, FOXO1, CASP3, BAX, STAT3, JAK2, STAT1, PIM1, NFATC1, CDK4, EGR1

Caption: AGE-RAGE signaling pathway in diabetic complications (hsa04933)
Paper: Epimedium brevicornum Maxim alleviates diabetes osteoporosis by regulating AGE-RAGE signaling pathway. Shan Shan Lei, et al. Mol Med. 2025;31(NA). PMC11910004, F7
Pathway figure: Epimedium brevicornum Maxim alleviates diabetes osteoporosis by regulating AGE-RAGE signaling pathway
